Coalpha-[alpha-(5-hydroxybenzimidazolyl)]-Cobeta-adenosylcobamide 5'-phosphate (cpd31445) in ModelSEED biochemistry

formula C70H94CoN18O21P2-4, charge -4, mass 1645.506; SMILES CC1=C2[N]3[C@@H]4[C@H](CC(N)=O)[C@@]2(C)CCC(=O)NC[C@@H](C)OP(=O)([O-])O[C@H]2[C@@H](O)[C@H](O[C@@H]2COP(=O)([O-])[O-])n2c[n](c5cc([O-])ccc52)[Co-3]325([CH2][C@H]3O[C@@H](n6cnc7c(N)ncnc76)[C@H](O)[C@@H]3O)[N+]3=C1[C@@H](CCC(N)=O)C(C)(C)C3=CC1=[N+]2C(=C(C)C2=[N+]5[C@]4(C)[C@@](C)(CC(N)=O)[C@@H]2CCC(N)=O)[C@@](C)(CC(N)=O)[C@@H]1CCC(N)=O; InChIKey PAQVRHOJPMQAHE-KHWGXDHISA-I

MetaCyc CPD-20855

Formed in:
- Adenosylcobinamide-GDP + 5-hydroxybenzimidazole ribotide phosphate <=> 3 H+ + GMP + Coalpha-[alpha-(5-hydroxybenzimidazolyl)]-Cobeta-adenosylcobamide 5'-phosphate (rxn46006)
Consumed in:
- H2O + H+ + Coalpha-[alpha-(5-hydroxybenzimidazolyl)]-Cobeta-adenosylcobamide 5'-phosphate <=> Phosphate + Coalpha-[alpha-(5-hydroxybenzimidazolyl)]-Cobeta-adenosylcobamide (rxn48494)